Class: G protein-coupled receptor

Ligands:
- 2-furoyl-LIGRLO-amide (agonist, full agonist, selective; pKi 5.4; human; PMID 14976230)
- 2-furoyl-LIGRL[N-(Alexa Fluor 594)-O]-NH2 (agonist; human; PMID 18477767)
- 2-furoyl-LIGRL[N[3H]propionyl]-O-NH2 (agonist; human; PMID 18477767)
- AC-55541 (agonist, selective; pEC50 6.7; human; PMID 18720984)
- AC-98170 (agonist, selective; pEC50 5.2; human; PMID 18720984)
- AC264613 (agonist, selective; pEC50 7.5; human; PMID 18720984)
- AY77 (agonist, selective; pEC50 7.5; human; PMID 26819675)
- AZ2429 (agonist, full agonist, selective; pEC50 6.7; human; PMID 33335291)
- GB110 (agonist, selective; pEC50 6.5; human; PMID 20873792)
- Isox-Cha-Chg-ARK(Sulfo-Cy5)-NH2 (agonist, selective; pEC50 7.8; human; PMID 31312406)
- Isox-Cha-Chg-Ala-Arg-Dpr(4FB)-NH2 (agonist, selective; pEC50 7.9; human; PMID 36527934)
- SLIGKV-NH2 (agonist, selective; human; PMID 18179608)
- SLIGRL-NH2 (agonist, selective; human; PMID 18179608)
- [3H]2-furoyl-LIGRL-NH2 (agonist, selective; human; PMID 15765104)
- trans-cinnamoyl-LIGRLO [N-[3H]propionyl]-NH2 (agonist; human; PMID 10411588)
- AZ3451 (allosteric modulator, negative, selective; pKd 7.9; human; PMID 28445455)
- AZ3451 (allosteric modulator, negative, selective; pIC50 8.3; human; PMID 28445455)
- AZ3451 (allosteric modulator, negative; pIC50 7.6; human; PMID 28445455)
- I-287 (allosteric modulator, negative; pIC50 7.1; human; functionally selective; PMID 33247181)
- I-287 (allosteric modulator, negative; pIC50 6.4; human; functionally selective; PMID 33247181)
- AZ7188 (antagonist; pIC50 5.2; human; PMID 28445455)
- AZ8838 (antagonist; pIC50 5.8; human; PMID 28445455)
- AZ8838 (antagonist; pIC50 5.6; human; PMID 28445455)
- AZ8838 (antagonist, selective; pKd 6.5; human; PMID 28445455)
- C391 (antagonist; pIC50 5.9; human; PMID 26140338)
- C391 (antagonist; pIC50 4.8; human; PMID 26140338)
- GB88 (antagonist, selective; pIC50 5.7; human; PMID 21806599)
- I-191 (antagonist, selective; pIC50 7.1; human; PMID 29263243)
- P2pal18S (antagonist, selective; pIC50 5.4; human)

Target: PAR2
Family: Proteinase-activated receptors
Genes: human F2RL1; mouse F2rl1; rat F2rl1